FOXG1 (forkhead box G1)
Homo sapiens, CollecTRI2

Regulator class: DNA-binding transcription factor
Content: signed links from curated resources and from text mining of abstracts (ExTRI2); counts in brackets are statements of an increase or a decrease

Activated targets (29):
- CCND1 (cyclin D1): ExTRI2; PMID 33413682
- CDC42 (cell division cycle 42): ExTRI2; PMID 17050694
- CLYBL (citramalyl-CoA lyase): ExTRI2; PMID 12865300
- CXCR4 (C-X-C motif chemokine receptor 4): ExTRI2; PMID 29912324
- CYP17A1 (cytochrome P450 family 17 subfamily A member 1): ExTRI2; PMID 37536505
- CYP19A1 (cytochrome P450 family 19 subfamily A member 1): ExTRI2; PMID 37536505
- DLX1 (distal-less homeobox 1): ExTRI2; PMID 29912324
- FEZF2 (FEZ family zinc finger 2): ExTRI2; PMID 25253869, 35613274
- FGF8 (fibroblast growth factor 8): ExTRI2 (2 up, 0 down); PMID 19297409, 21418559
- FGFR1 (fibroblast growth factor receptor 1): ExTRI2; PMID 12194867
- FOXO1 (forkhead box O1): ExTRI2; PMID 30172378, 27224923, 29213293
- KCNH3 (potassium voltage-gated channel subfamily H member 3): ExTRI2 (2 up, 0 down); PMID 27224923
- LHX2 (LIM homeobox 2): ExTRI2; PMID 29229772, 29949945
- MYC (MYC proto-oncogene, bHLH transcription factor): ExTRI2; PMID 29248687
- NKX2-2 (NK2 homeobox 2): ExTRI2; PMID 30680064
- NR4A1 (nuclear receptor subfamily 4 group A member 1): ExTRI2; PMID 35318461
- NR4A2 (nuclear receptor subfamily 4 group A member 2): ExTRI2; PMID 36791184
- PNPLA2 (patatin like domain 2, triacylglycerol lipase): ExTRI2; PMID 37638641
- PRKCD (protein kinase C delta): ExTRI2 (2 up, 0 down); PMID 38085455
- RABIF (RAB interacting factor): ExTRI2; PMID 22110345
- RLBP1 (retinaldehyde binding protein 1): ExTRI2; PMID 32841098
- RUNX2 (RUNX family transcription factor 2): ExTRI2 (4 up, 0 down); PMID 31322484, 34779485
- SATB2 (SATB homeobox 2): ExTRI2; PMID 35613274
- SHH (sonic hedgehog signaling molecule): ExTRI2 (2 up, 0 down); PMID 10373304
- SMAD7 (SMAD family member 7): ExTRI2; PMID 37216650
- SOX1 (SRY-box transcription factor 1): ExTRI2; PMID 24128663
- SOX2 (SRY-box transcription factor 2): ExTRI2 (4 up, 0 down); PMID 30172378, 23614009, 31526806
- SOX5 (SRY-box transcription factor 5): ExTRI2 (2 up, 0 down); PMID 30172378
- SST (somatostatin): ExTRI2 (2 up, 0 down); PMID 31237323

Repressed targets (49):
- AKT1 (AKT serine/threonine kinase 1): ExTRI2; PMID 31450553, 37809713
- AR (androgen receptor): ExTRI2; PMID 17482455
- BCL11B (BCL11 transcription factor B): ExTRI2; PMID 35613274
- BMP1 (bone morphogenetic protein 1): ExTRI2 (0 up, 2 down); PMID 37216650
- CCNA2 (cyclin A2): ExTRI2, NTNU Curated (1 up, 1 down); PMID 11387330
- CCNB1 (cyclin B1): ExTRI2 (0 up, 2 down); PMID 30172378
- CDKN1A (cyclin dependent kinase inhibitor 1A): ExTRI2, TRRUST, GEREDB (4 up, 19 down); PMID 19755996, 17522785, 17217994, 15084259, 15149589, 27224923, 30172378, 18005957 and 6 more
- CDKN1B (cyclin dependent kinase inhibitor 1B): ExTRI2; PMID 37216650
- CDKN2B (cyclin dependent kinase inhibitor 2B): ExTRI2, NTNU Curated (0 up, 2 down); PMID 11387330
- CHAC1 (ChaC glutathione specific gamma-glutamylcyclotransferase 1): ExTRI2; PMID 29316219
- CXCL8 (C-X-C motif chemokine ligand 8): ExTRI2; PMID 17517703
- DBX1 (developing brain homeobox 1): ExTRI2 (0 up, 2 down); PMID 30843579
- DICER1 (dicer 1, ribonuclease III): ExTRI2 (0 up, 2 down); PMID 21225654
- DMRT3 (doublesex and mab-3 related transcription factor 3): ExTRI2; PMID 23523356
- DMRTA1 (DMRT like family A1): ExTRI2; PMID 23523356
- EPHA4 (EPH receptor A4): ExTRI2; PMID 36791184
- EPHB1 (EPH receptor B1): ExTRI2; PMID 19004857
- EYA2 (EYA transcriptional coactivator and phosphatase 2): ExTRI2; PMID 23523356
- FOXD1 (forkhead box D1): ExTRI2, GEREDB; PMID 19450575, 19004857
- FOXO3 (forkhead box O3): ExTRI2 (0 up, 3 down); PMID 37700157, 28465359, 27224923
- FST (follistatin): ExTRI2; PMID 19297409
- HES1 (hes family bHLH transcription factor 1): ExTRI2, GEREDB (2 up, 1 down); PMID 11238932, 29385539
- HES5 (hes family bHLH transcription factor 5): ExTRI2; PMID 37762220
- LEF1 (lymphoid enhancer binding factor 1): ExTRI2; PMID 23624311
- LRP2 (LDL receptor related protein 2): ExTRI2; PMID 26107939
- NCOA3 (nuclear receptor coactivator 3): ExTRI2, NTNU Curated (1 up, 5 down); PMID 23660594
- NDRG1 (N-myc downstream regulated 1): ExTRI2; PMID 29385539
- NR2F1 (nuclear receptor subfamily 2 group F member 1): ExTRI2 (0 up, 2 down); PMID 31395862
- OLIG2 (oligodendrocyte transcription factor 2): ExTRI2; PMID 37762220
- PAK3 (p21 (RAC1) activated kinase 3): ExTRI2; PMID 35180113
- PAX2 (paired box 2): ExTRI2; PMID 28729440
- PAX6 (paired box 6): ExTRI2; PMID 21418559
- PPHLN1 (periphilin 1): ExTRI2; PMID 18005957
- PRL (prolactin): ExTRI2; PMID 25799562
- PROX1 (prospero homeobox 1): ExTRI2; PMID 36791184, 26620267
- RELN (reelin): ExTRI2, Pavlidis2021 (1 up, 2 down); PMID 30392794, 26523971
- ROBO1 (roundabout guidance receptor 1): ExTRI2, Pavlidis2021 (0 up, 2 down); PMID 30392794
- SERPINE1 (serpin family E member 1): ExTRI2, GEREDB (0 up, 2 down); PMID 11387330
- SLIT3 (slit guidance ligand 3): ExTRI2, Pavlidis2021 (0 up, 2 down); PMID 30392794
- SOX10 (SRY-box transcription factor 10): ExTRI2; PMID 37762220
- SOX9 (SRY-box transcription factor 9): ExTRI2; PMID 18377888
- SYT1 (synaptotagmin 1): ExTRI2; PMID 29385539
- TBR1 (T-box brain transcription factor 1): ExTRI2; PMID 35613274, 36791184
- TBX1 (T-box transcription factor 1): ExTRI2; PMID 16452092
- UNC5D (unc-5 netrin receptor D): ExTRI2; PMID 22726835
- WNT5A (Wnt family member 5A): ExTRI2 (0 up, 3 down); PMID 33389683
- WNT8B (Wnt family member 8B): ExTRI2 (0 up, 3 down); PMID 28729440
- ZBTB20 (zinc finger and BTB domain containing 20): ExTRI2 (0 up, 2 down); PMID 36791184, 35818636
- ZIC2 (Zic family zinc finger 2): ExTRI2; PMID 19004857

Targets with no sign in the literature, given a positive sign by the database's default rules (17):
- TLE1 (TLE family member 1, transcriptional corepressor): ExTRI2; PMID 29758293
- ABTB1 (ankyrin repeat and BTB domain containing 1): ExTRI2; PMID 33305155
- MTOR (mechanistic target of rapamycin kinase): ExTRI2; PMID 37809713
- BAX (BCL2 associated X, apoptosis regulator): ExTRI2; PMID 37809713
- SNAI1 (snail family transcriptional repressor 1): ExTRI2; PMID 29893083
- MIR200B (microRNA 200b): ExTRI2; PMID 30539330
- PTEN (phosphatase and tensin homolog): ExTRI2; PMID 37809713
- VIM (vimentin): ExTRI2; PMID 29893083
- PRKAR2B (protein kinase cAMP-dependent type II regulatory subunit beta): ExTRI2; PMID 30539330
- TP53 (tumor protein p53): ExTRI2; PMID 37809713
- MFGE8 (milk fat globule EGF and factor V/VIII domain containing): ExTRI2; PMID 30555301
- TWIST1 (twist family bHLH transcription factor 1): ExTRI2; PMID 29893083
- FN1 (fibronectin 1): ExTRI2; PMID 29893083
- ASCL1 (achaete-scute family bHLH transcription factor 1): ExTRI2; PMID 26620267
- PRKD1 (protein kinase D1): ExTRI2; PMID 22739344
- GFAP (glial fibrillary acidic protein): ExTRI2; PMID 30555301
- TEC (tec protein tyrosine kinase): ExTRI2; PMID 22087235
